Compound: Activated methyl group
KEGG compound C10905

Reactions
N-Dimethyl-2-aminoethylphosphonate + Activated methyl group <=> N-Trimethyl-2-aminoethylphosphonate (R02592)
L-Selenomethionine <=> Selenohomocysteine + Activated methyl group (R04774)
D-Glucose 1-phosphate + Nucleoside triphosphate + Amino group donor + Activated methyl group <=> NDP-N-methyl-L-glucosamine + Orthophosphate (R05512)

Cross-references
PubChem: 13088
